Caption: Reactions catalyzed by the TrpE, TrpD, and TrpC enzymes in the tryptophan biosynthetic pathway. (A) The heterotetrameric complex (TrpE2D2) catalyzes glutamine-dependent anthranilate synthesis. The second activity, PR-anthranilate synthesis, is performed by the phosphoribosyl transferase subunit (TrpD). Gln, glutamine; Glu, glutamate; Pyr, pyruvate. (B) Reactions catalyzed by the bifunctional enzyme TrpC. The carboxy-terminal domain catalyzes the isomerization of PR-anthranilate to CdRP. The amino-terminal domain catalyzes the decarboxylation of CdRP to indole-3-glycerol-phosphate. PR-Ant, PR-anthranilate; InGP, indole-3-glycerol-phosphate.
Paper: Mutations in the Tryptophan Operon Allow PurF-Independent Thiamine Synthesis by Altering Flux In Vivo . Itzel Ramos, et al. J Bacteriol. 2008 Feb;190(3):815-822. PMC2223571, F1
Pathway figure: Reactions catalyzed by the TrpE, TrpD, and TrpC enzymes in the tryptophan biosynthetic pathway
